MNXR109684: R05565

Reaction: 2 atrazine + O2 = 2 deethylatrazine + 2 acetaldehyde
Mass and charge balanced.
EC numbers: 1.14.15.-

The same reaction in each source database:
- KEGG R05565: 2 Atrazine + Oxygen <=> 2 Deethylatrazine + 2 Acetaldehyde
- ModelSEED rxn03851 (R05565): O2 + 2 Atrazine = 2 Acetaldehyde + 2 Deethylatrazine
